Pathway figure: Interrelationships of the GABA metabolic pathway and GABA shunt
Paper: Microbiota Manipulation as a Metagenomic Therapeutic Approach for Rare Inherited Metabolic Disorders. Trevor O. Kirby, et al. Clin Pharmacol Ther. ;106(3):505-507. PMC6692240, F1
Candidate Homo sapiens genes, from OCR of the figure and alias matching: GAD1, SAT1, CALR, ABAT, ALDH5A1

Caption: (A) Interrelationships of the GABA metabolic pathway and GABA shunt. Abbreviations: GAD, glutamic acid decarboxylase; GABA, 4-aminobutyric acid; GABA-T, GABA transaminase (also aminobutyrate aminotransferase); α-KG, α-ketoglutarate; SSA, succinic semialdehyde; AKR, aldo keto reductase; GHB, gamma-hydroxybutyrate; VGB, vigabatrin (irreversible inactivator of GABA-T); SSADH, succinic semialdehyde dehydrogenase, which is deficient in patients with SSADH deficiency (cross-hatched box). The GABA shunt entails production of one mole of glutamate for each molecule of GABA converted to succinic acid by consumption of a mole of α-ketoglutarate. (B) Concentration of stool GABA in the aldh5a1−/− animal model as compared to aldh5a1+/+ mice (statistical analysis, one-tailed t test). Note that aldh5a1=aldehyde dehydrogenase 5a1=succinic semialdehyde dehydrogenase.
